Organism: Homo sapiens
Source: CORUM
Cell line: in vitro
Purification: electron microscopy
Reference: PMID 32296767

Subunits (6):
- ADM (adrenomedullin): Pro-adrenomedullin
- CALCRL (calcitonin receptor like receptor): Calcitonin gene-related peptide type 1 receptor
- GNAS (GNAS complex locus): Guanine nucleotide-binding protein G(s) subunit alpha isoforms short
- GNB1 (G protein subunit beta 1): Guanine nucleotide-binding protein G(I)/G(S)/G(T) subunit beta-1
- GNG2 (G protein subunit gamma 2): Guanine nucleotide-binding protein G(I)/G(S)/G(O) subunit gamma-2
- RAMP3 (receptor activity modifying protein 3): Receptor activity-modifying protein 3

Complex: Adrenomedullin-CALCRL-Gs-RAMP3 complex
Adrenomedullin (AM) and calcitonin gene-related peptide (CGRP) receptors are critically important for metabolism, vascular tone, and inflammatory response. AM receptors are also required for normal lymphatic and blood vascular development and angiogenesis. They play a pivotal role in embryo implantation and fertility and can provide protection against hypoxic and oxidative stress. CGRP and AM receptors are heterodimers of the calcitonin receptor-like receptor (CLR) and receptor activity-modifying protein 1 (RAMP1) (CGRPR), as well as RAMP2 or RAMP3 (AM1R and AM2R, respectively) (PMID: 32296767). Adrenomedullin (AM), a potent vasodilator peptide hormone, is essential for normal physiology and development, with transgenic knockout of the peptide causing embryologic lethality. It is required for normal lymphatic and blood vascular development and angiogenesis. It plays a pivotal role in embryo implantation and fertility and provides protection against hypoxic and oxidative stress (PMID: 32296767). Pro-adrenomedullin is posttranslationally cleaved into two peptides, the peptide in this complex is adrenomedullin.
Synonyms: Adrenomedullin-CALCRL-Gs heterotrimer-RAMP3 complex; ADM-CALCRL-GNAS-GNB1-GNG2-RAMP3 complex
Functions: angiogenesis; response to hypoxia; vasculature development; response to oxidative stress; G protein-coupled receptor signaling pathway; embryo implantation; vasodilation
Disease: Experimental manipulation of adrenomedullin (AM) levels or AM receptor activity is indicative of protective roles in hypertension, myocardial infarction, and inflammatory disease, while AM peptides can also promote cancer growth and metastasis (PMID: 32296767).
